JAK-STAT pathway in hypertrophic stress signaling and genomic stress response
The JAK-STAT pathway in hypertrophic stress signaling and genomic stress response. Michael A. Wagner, et al. JAKSTAT. 2012 Apr 1;1(2):131-141. PMC3670293

Figure 2. Endothelin-1 receptor crosstalk with Ang II receptor to potentiate JAK2 kinase activity. Endothelial cell-derived ET-1 activates the ETa receptor on cardiomyocytes or cardiac fibroblasts. Activated ETa signals to PKCδ, which mediates inhibition of the SHP-1 JAK2 kinase phosphatase to allow phosphorylated JAK2 kinases to remain phosphorylated and active. These active JAK2 kinases can phosphorylate STAT3 associated with either the AT1 or ETa receptor (which lacks a JAK2 binding site but has one for STAT3). How JAK2 kinases become phosphorylated to begin with is not clear. There is some evidence that the AT1 receptor can dimerize in which case the associated JAK2 kinases can cross-phosphorylate themselves.

Text mining of the figure suggests these Homo sapiens genes: PLCE1, PLCB2, STAT6, PLCZ1, JAK2, PLCD4, STAT3, PLCB1, PLCD3, SLC33A1, PLCG2, PLCB3, EDN1, STAT1, PLCB4, STAT5B, PTPN6, PLCG1, PLCD1, STAT2, STAT4, STAT5A
